Pten: innate immunity interactions
Curated in InnateDB. Organism: Mus musculus.

Pten interacts with Ldb1 (transcriptional regulation; Pten dna). chromatin immunoprecipitation assay, bone marrow, PMID 21186366
Pten interacts with Tal1 (physical association; Tal1 dna, Pten dna). chromatin immunoprecipitation assay, bone marrow, PMID 21186366